Curated chemical-gene interactions, Comparative Toxicogenomics Database
Organism: Mus musculus

The compound results in increased activity of protein:
- Casp3, Cat (PMID 21856409)

The compound results in increased expression of protein:
- Bax (PMID 21856409)

The compound results in decreased expression of protein:
- Bcl2 (PMID 21856409)

Compound: lauryl gallate (MeSH C008259)
